PARP1 regulates repair of oxidative DNA damages
PARP1 promoter links cell cycle progression with adaptation to oxidative environment. Julita Pietrzak, et al. Redox Biol. 2018 Sep;18:1-5. PMC5991907, F4

PARP1 regulates repair of oxidative DNA damages. The cell decision on involvement of particular repair system depends on the type of DNA damage and is strongly related to cell cycle progression. For double strand breaks, the cell is equipped with three repair systems: homologous recombination (HR), classical non-homologous end joining (C-NHEJ) or alternative non-homologous end joining (Alt-NHEJ). Proliferating cells, with high PARP1 levels, make use mainly of two mechanisms: HR and/or Alt-NHEJ, which assure accurate and error-free repair of double strand breaks since they use a replicated DNA template to reconstruct the missing fragment with high fidelity. These two pathways rely on the recognition of detrimental lesions by PARP1, which recruits other proteins to the affected sites: first MRN complex (consisting of MRE11, Rad50, Nbs1), an initiator of repair, then MRE11 determines the composition of proteins for each repair mechanism (HR or NHEJ). The low C-NHEJ involvement in repair is achieved by high expression of PARP1, an inhibitor of DNA-dependent protein kinases (DNA-PKcs), which is crucial for C-NHEJ progression. In G1/G0 arrested cells (deficient in HR and Alt-NHEJ), low expression of PARP1 allows recruitment of the Ku70/80 heterodimer to double strand breaks and sites of DNA-PKcs activation. Repair machinery such as nuclease Artemis, DNA ligase IV and XRCC4 further process the damaged DNA and directly ligate DNA ends, leading to the irreversible loss of genetic material. Base excision repair (BER) is a substantial pathway to repair oxidized bases. The damaged base is recognized and removed by OGG1 glycosylase, which requires PARP1 for proper and efficient functioning. AP endonuclease (APE1) is binds to apurynic sites and produces single-strand breaks (SSBs), which again involve PARP1 in the BER machinery at a later repair step. DNA nick-induced poly-ADP-ribosylation facilitates PARP1 interaction with DNAPδ/ε and PCNA, which further govern repair machinery. Single strand breaks resulting from direct oxidant action also need PARP1 activity to be repaired. Poly-ADP-ribose polymers recruit XRCC1, then the remaining SSBR machinery comprising DNA polymerase (DNAP) and DNA ligase III, which also can be PARylated by PARP1. PARP1 deficiency in growth-arrested cells substantially impairs both pathways. Of note, inhibition of OGG1 in combination with G1-blockade leads to further accumulation of single strand breaks.

Candidate Homo sapiens genes, from OCR of the figure and alias matching: PARP1, BRCA1, LIG4, OGG1, PCNA, XRCC1, FEN1, LIG1
